Organism: Bos taurus
Type: enzyme
General function: Defense mechanisms

Associated metabolites
Zinc

Protein: UHRF2 protein (gene UHRF2, UniProt A6QNQ3, BMDBP02442)